Alpha-ribazole biosynthesis in Shewanella baltica (strain OS223)

Class: Nucleoside biosynthesis

Sub-pathway: alpha-ribazole from 5,6-dimethylbenzimidazole
Step 1 of 2: Nicotinate-nucleotide--dimethylbenzimidazole phosphoribosyltransferase, gene cobT (Sbal223_0999), UniProt B8E4M8, EC 2.4.2.21
  5,6-dimethylbenzimidazole + nicotinate beta-D-ribonucleotide = alpha-ribazole 5'-phosphate + nicotinate + H(+) [RHEA:11196]
  Evidence for the pathway: by sequence model
